Ligand: Rspo1
Organism: Mus musculus
Protein name: R-spondin-1

Receptors in cell-cell communication lists:
1. Lgr5 (Leucine-rich repeat-containing G protein-coupled receptor 5): listed by Baccin 2020, Cain 2020, CellTalkDB, ConnectomeDB2025, LIANA mouse consensus, NicheNet v1, Skelly 2018, Yuzwa 2016; inferred from the human pair; secreted ligand; curators' verdict: not expressed; PMID 21693646, 21727895
2. Lgr4 (Leucine-rich repeat-containing G protein-coupled receptor 4): listed by Baccin 2020, Cain 2020, CellTalkDB, ConnectomeDB2025, LIANA mouse consensus, NicheNet v1, Skelly 2018; secreted ligand; curators' verdict: not expressed; PMID 21693646, 21727895
3. Lgr6 (Leucine-rich repeat-containing G protein-coupled receptor 6): listed by Baccin 2020, Cain 2020, CellTalkDB, ConnectomeDB2025, LIANA mouse consensus, NicheNet v1, Skelly 2018; inferred from the human pair; secreted ligand; curators' verdict: not expressed; PMID 21727895, 21693646
4. Lrp6 (Low-density lipoprotein receptor-related protein 6): listed by Baccin 2020, Cain 2020, CellTalkDB, ConnectomeDB2025, LIANA mouse consensus, NicheNet v1, Skelly 2018; inferred from the human pair; secreted ligand; curators' verdict: not expressed; PMID 17035101, 16543246, 18400942
5. Znrf3 (E3 ubiquitin-protein ligase ZNRF3): listed by Baccin 2020, Cain 2020, CellTalkDB, ConnectomeDB2025, LIANA mouse consensus, Skelly 2018; secreted ligand; curators' verdict: not expressed; PMID 28467820, 29405118, 24349440
6. Fzd8 (Frizzled-8): listed by Cain 2020, ConnectomeDB2025, LIANA mouse consensus, Skelly 2018; PMID 16543246
7. Kremen1 (Kremen protein 1): listed by ConnectomeDB2025, NicheNet v1; inferred from the human pair; predicted; PMID 17804805
8. Rnf43 (E3 ubiquitin-protein ligase RNF43): listed by LIANA mouse consensus
9. Sorl1 (Sortilin-related receptor): listed by NicheNet v1; predicted